EC 4.2.1.85: dimethylmaleate hydratase (BRENDA)
Reaction: (2R,3S)-2,3-dimethylmalate = dimethylmaleate + H2O
Class: Lyases > Carbon-oxygen lyases > Hydro-lyases
Synonyms: hydratase, dimethylmaleate
KEGG pathways: Microbial metabolism in diverse environments; Nicotinate and nicotinamide metabolism
MetaCyc pathways: nicotinate degradation III

Kollmann-Koch, A.; Eggerer, H. Nicotinic acid metabolism. Dimethylmaleate hydratase (1984), Hoppe-Seyler's Z. Physiol. Chem., 365, 847-857.
Organisms: Eubacterium barkeri
Natural substrates and products: dimethylmaleate + H2O <=> (2R,3S)-2,3-dimethylmalate
Substrates and products: dimethylmaleate + H2O <=> (2R,3S)-2,3-dimethylmalate (equilibrium 70% in favour of 2,3-dimethylmalate, dimethylfumarate is no substrate)
Metals and ions: Fe2+ (required); Fe2+ not replaceable by Ca2+, Mg2+, Mn2+ or Zn2+
Inhibitors (-): 5,5'-dithiobis(2-nitrobenzoate) (1 mM: 97% inhibition); EDTA (1-5 mM: 70% loss of activity); 10 min, 25°C, 2 mM iodoacetamide or iodoacetate: no influence; N-ethylmaleimide (1 mM: 93% inhibition)
KM: 3.1 mM for dimethylmaleate (35°C, pH 7)
Specific activity: 0.14 µmol/min/mg
Molecular weight: 153000 Da (gel filtration)
pH optimum: 6.5-9 (broad)
Temperature optimum: 35 °C (assay at)
Stability: unstable during purification, probably because of dissociation into inactive protein compounds
Storage: -20°C, 45% loss of activity within 1 day; 4°C, 85% loss of activity within 1 day; liquid N2, enzyme extract as well as crude extract stable for several weeks by addition of 20 mM citraconate and 4 mM dithiothreitol, 20 mM potassium phosphate, pH 7.0
Oxidation stability: oxygen-sensitive
Purification: ATCC 25849, partial
Renaturation: nearly completetly inactivated enzyme may be reactivated by addition of FeSO4 and glutathione, providing reducing conditions